Caption: Parasites escape host autophagy destruction. (I) A hypothetical model of Toxoplasma controlling host autophagy by the epidermal growth factor receptor (EGFR)-Akt signaling pathway. MIC protein is released from micronemes upon invasion. MIC3 and MIC6 bind to the host EGFR through the EGF-like domain and are activated by phosphorylation. Phosphatidylinositol 3-kinase (PI3K)-induced Akt phosphorylation and Akt-dependent activation of mTORC1 block the autophagy pathway and signify T. gondii to survive. (II) During the invasion of host cells, RON4 expression was associated with focal adhesion kinase (FAK) activation. In turn, FAK activates Src leading to the transactivation of EGFR in a Src-dependent way. Furthermore, the STAT3 signaling pathway is facilitated to prevent PKR and eIF2a from activation. Blocking the signaling causes the activation of PKR and eIF2a, resulting in autophagic targeting and the killing of parasite. At later stages of the intracellular stage of T. gondii, autophosphorylation of EGFR is maintained through PKCα/PKCβ-Src signaling. (III) The complex of GRA7 and ROP18-ROP17-ROP5 phosphorylates IFN-γ-activated IRGs and GBPs permanently inactivates them to ensure the integrity of PVM and is conducive to the survival of parasite.
Paper: The Host Autophagy During Toxoplasma Infection. Minmin Wu, et al. Front Microbiol. 2020;11:589604. PMC7642512, F5
Pathway figure: Parasites escape host autophagy destruction
